Reaction: Methylamine + GLDC <-> Enzyme-methylamine complex (SABIO-RK)

Gallus gallus: glycine dehydrogenase (decarboxylating) (EC 1.4.4.2), GCSH (P11183), GLDC (P15505). Source: The mitochondrial glycine cleavage system. Functional association of glycine decarboxylase and aminomethyl carrier protein (PMID 7440563).
  - Methylamine + GLDC => Enzyme-methylamine complex; tissue liver; activated by GCSH